perfluoro-n-heptanoic acid
Rattus norvegicus, Comparative Toxicogenomics Database, MeSH C101815

Perfluoro-n-heptanoic acid results in increased expression of protein:
- Bcl2, Fshb, Fshr, Hsd3b1, Insl3, Lhb (PMID 33220336)

Perfluoro-n-heptanoic acid results in increased phosphorylation of protein:
- Akt1, Akt2, Mapk1, Mapk3 (PMID 33220336)

Perfluoro-n-heptanoic acid results in decreased expression of mRNA:
- Cyp11a1, Hsd17b3 (PMID 33220336)

Perfluoro-n-heptanoic acid results in decreased expression of protein:
- Bax (PMID 33220336)

Perfluoro-n-heptanoic acid results in increased expression of mRNA:
- Fshr (PMID 33220336)

Interactions in context:
- perfluoro-n-heptanoic acid inhibits the reaction [SLC22A6 protein results in increased import of p-Aminohippuric Acid] (PMID 19915082)
- SLC22A6 protein results in increased import of perfluoro-n-heptanoic acid (PMID 19915082)
- perfluoro-n-heptanoic acid inhibits the reaction [SLC22A8 protein results in increased import of estrone sulfate] (PMID 19915082)
- perfluoro-n-heptanoic acid inhibits the reaction [SLCO1A1 protein results in increased uptake of estrone sulfate] (PMID 19616083)

Effects on cell and tissue processes:
- perfluoro-n-heptanoic acid affects cell population proliferation, in Leydig Cells (PMID 33220336)
- perfluoro-n-heptanoic acid results in increased cell population proliferation, in Leydig Cells (PMID 33220336)
- perfluoro-n-heptanoic acid results in decreased spermatogenesis, in Epididymis (PMID 33220336)
- perfluoro-n-heptanoic acid affects testosterone biosynthetic process, in Serum (PMID 33220336)
- [perfluoro-n-heptanoic acid affects testosterone biosynthetic process] which results in decreased abundance of Testosterone, in Serum (PMID 33220336)
